Caspase-9 (CASP9, UniProt P55211)

Organism: Homo sapiens
EC: 3.4.22.62

Function
Involved in the activation cascade of caspases responsible for apoptosis execution. Binding of caspase-9 to Apaf-1 leads to activation of the protease which then cleaves and activates caspase-3. Promotes DNA damage-induced apoptosis in a ABL1/c-Abl-dependent manner. Proteolytically cleaves poly(ADP-ribose) polymerase (PARP).

Reactions it takes part in
AKT1_phosphate-phosphate complex + Caspase-9 => Caspase-9 (CASP9) with phosphate
Caspase-3 => Caspase-9

Regulation
Apoptotic protease-activating factor 1 activates (+) Caspase-9
Caspase-9 activates (+) Caspase-3